# N-Formyl-D-kynurenine
KEGG compound C15605

Properties:
  Formula: C11H12N2O4
  Exact mass: 236.0797
  Mol weight: 236.22

Reactions:
  D-Tryptophan + Oxygen <=> N-Formyl-D-kynurenine (R07362, EC 1.13.11.52)

Cross-references:
  PubChem: 17396597
  ChEBI: 55476
  J-GLOBAL: J2.795.061B
